Organism: Arabidopsis thaliana
Source: PlantGSEA

Genes (51):
AT3G22350 AT3G17560 AT2G18780 AT3G16820 AT3G24580 AT3G22700 AT5G36200 AT2G27520 AT4G33290 AT5G60560 AT2G24510 NRPA2 AT1G32140 AT3G14030 AT3G19880 AT1G67450 AT3G22720 ETP1 AT3G22770 AT3G20030 PHT1;5 AT5G36730 AT2G17830 AT3G17265 AT1G24800
AT3G16880 AT5G36820 AT5G42460 AT3G22710 AT3G49510 AT3G17570 AT3G04250 AT2G04920 AT1G24881 AT3G17280 AT3G21170 AT1G60610 AT3G17540 AT3G53490 AT1G25141 AT3G13830 AT5G41490 AT1G11810 AT1G25211 AT4G38780 AT1G65990 AT3G20710 AT5G41510 AT3G49520 AT3G13820
AT1G25055

Gene set: BREAKFIELD_PREDICTED_ATH-MIR859
Predicted targets of ath-miR859 according to Breakfield et al., Genome Research 2011.
Collection: other
